Organism: Paenibacillus sp. JDR-2
Source: RegPrecise 3
Regulator type: RNA regulatory element
Size: 2 genes in 2 operons
Method: comparative genomics reconstruction; positions are relative to the first gene's start codon

Regulated operons:
- thrZ. Element: CGAAGGCAATGACCA... at -307 (score 68.8). Genes: thrZ (Pjdr2_1002): Threonyl-tRNA synthetase (EC 6.1.1.3).
- thrS. Element: GCAAAAAGCAATGAC... at -336 (score 79.3). Genes: thrS (Pjdr2_4792): Threonyl-tRNA synthetase (EC 6.1.1.3).

Regulon: T-box(Thr) regulon
Biological process: Amino acid metabolism
Effector: Thr-tRNA
Regulator family: RF00230
Regulog: T-box(Thr) - Bacillales
